CPEB1 (cytoplasmic polyadenylation element binding protein 1)
Homo sapiens, CollecTRI2

Regulator class: DNA-binding transcription factor
Content: signed links from curated resources and from text mining of abstracts (ExTRI2); counts in brackets are statements of an increase or a decrease

Activated targets (18):
- MAP3K7 (mitogen-activated protein kinase kinase kinase 7): ExTRI2; PMID 32113875
- MIR183 (microRNA 183): ExTRI2; PMID 29923214
- SLC19A3 (solute carrier family 19 member 3): ExTRI2; PMID 34586830
- CCNB1 (cyclin B1): ExTRI2 (2 up, 1 down); PMID 36697412, 17241108, 24586322, 15966895
- MAPK8 (mitogen-activated protein kinase 8): ExTRI2; PMID 32113875
- MAPK14 (mitogen-activated protein kinase 14): ExTRI2 (2 up, 0 down); PMID 32113875
- ACTA1 (actin alpha 1, skeletal muscle): ExTRI2; PMID 32113875
- CDKN1B (cyclin dependent kinase inhibitor 1B): ExTRI2; PMID 27142352
- FN1 (fibronectin 1): ExTRI2; PMID 32113875
- TNF (tumor necrosis factor): ExTRI2; PMID 32113875
- MAPK1 (mitogen-activated protein kinase 1): ExTRI2; PMID 32113875
- MIR1225 (microRNA 1225): ExTRI2; PMID 33528808
- CTNNB1 (catenin beta 1): ExTRI2; PMID 19864575
- CXCL8 (C-X-C motif chemokine ligand 8): ExTRI2; PMID 35680520
- CCL2 (C-C motif chemokine ligand 2): ExTRI2; PMID 35680520
- CDK1 (cyclin dependent kinase 1): ExTRI2; PMID 15966895
- IL6 (interleukin 6): ExTRI2; PMID 35680520
- OLR1 (oxidized low density lipoprotein receptor 1): ExTRI2; PMID 31521690

Repressed targets (9):
- GPX4 (glutathione peroxidase 4): ExTRI2; PMID 34184391
- HES1 (hes family bHLH transcription factor 1): ExTRI2; PMID 25216517
- TWIST1 (twist family bHLH transcription factor 1): ExTRI2 (0 up, 4 down); PMID 34184391, 22266852, 33227047
- TP53 (tumor protein p53): ExTRI2 (0 up, 3 down); PMID 21995630, 23788032
- VIM (vimentin): ExTRI2; PMID 29923214
- CDH1 (cadherin 1): ExTRI2; PMID 29923214
- SIRT1 (sirtuin 1): ExTRI2 (0 up, 2 down); PMID 31521690, 25216517
- FMR1 (fragile X messenger ribonucleoprotein 1): ExTRI2; PMID 35496917
- MYC (MYC proto-oncogene, bHLH transcription factor): ExTRI2 (0 up, 5 down); PMID 23178487, 37830624

Targets with no sign in the literature, given a positive sign by the database's default rules (4):
- BDNF (brain derived neurotrophic factor): ExTRI2; PMID 26700412
- HIF1A (hypoxia inducible factor 1 subunit alpha): ExTRI2; PMID 18752464
- VEGFA (vascular endothelial growth factor A): ExTRI2; PMID 26627607
- WEE1 (WEE1 G2 checkpoint kinase): ExTRI2; PMID 27027998
